Ortholog: focal adhesion kinase 1
KEGG ortholog K05725
Symbol: PTK2, FAK
EC: 2.7.10.2

## Pathways
- Endocrine resistance (map01522)
- ErbB signaling pathway (map04012)
- Chemokine signaling pathway (map04062)
- Efferocytosis (map04148)
- PI3K-Akt signaling pathway (map04151)
- Axon guidance (map04360)
- VEGF signaling pathway (map04370)
- Focal adhesion (map04510)
- IgSF CAM signaling (map04517)
- Integrin signaling (map04518)
- Cadherin signaling (map04519)
- Leukocyte transendothelial migration (map04670)
- Regulation of actin cytoskeleton (map04810)
- Growth hormone synthesis, secretion and action (map04935)
- Bacterial invasion of epithelial cells (map05100)
- Shigellosis (map05131)
- Yersinia infection (map05135)
- Amoebiasis (map05146)
- Human cytomegalovirus infection (map05163)
- Human papillomavirus infection (map05165)
- Human immunodeficiency virus 1 infection (map05170)
- Pathways in cancer (map05200)
- Transcriptional misregulation in cancer (map05202)
- Proteoglycans in cancer (map05205)
- Chemical carcinogenesis - reactive oxygen species (map05208)
- Small cell lung cancer (map05222)
- Lipid and atherosclerosis (map05417)
- Fluid shear stress and atherosclerosis (map05418)

## Functional classification
- KEGG Orthology (KO) > Brite Hierarchies > Protein families: metabolism > Protein kinases
- KEGG Orthology (KO) > Brite Hierarchies > Protein families: metabolism > Protein phosphatases and associated proteins
- Enzymes > 2. Transferases > 2.7  Transferring phosphorus-containing groups > 2.7.10  Protein-tyrosine kinases > 2.7.10.2  non-specific protein-tyrosine kinase
- Protein kinases > Non-receptor tyrosine kinases > FAK family
- Protein phosphatases and associated proteins > Protein serine/threonine phosphatases > Phosphoprotein phosphatases (PPPs) > Protein phosphatase-1 > PP1-interacting proteins (PIPs)

## Genes in model organisms
- Homo sapiens (human): PTK2
- Mus musculus (house mouse): Ptk2
- Drosophila melanogaster (fruit fly): Fak
- Caenorhabditis elegans (nematode): kin-32
- Rattus norvegicus (rat): Ptk2
- Danio rerio (zebrafish): ptk2ab, ptk2aa

## Cross-references
- GO: 0004715

## References
- Andre E and Becker-Andre M. Expression of an N-terminally truncated form of human focal adhesion kinase in brain. Biochem Biophys Res Commun 190:140-7 (1993) PMID:8422239
- Schaller MD. Cellular functions of FAK kinases: insight into molecular mechanisms and novel functions. J Cell Sci 123:1007-13 (2010) doi:10.1242/jcs.045112
